Transport, extracellular in Homo sapiens (part 18 of 22)
Subsystem of Recon3D, a genome-scale metabolic model of Homo sapiens, version 3.01. It holds 2851 reactions and 317 genes.

2215. Transport of Cholesterol Sulfate, Extracellular Space, within Lipoproteins
   Cholesterol Sulfate [cytosol] => Cholesterol Sulfate [extracellular space]
   Evidence: PMID 10998465
   Note: Lipids, retinyl palmitate, squalene and non-cholesterol sterols were measured at baseline and after 3, 4, 6, 9, 12 and 24 h postprandially in plasma, chylomicron, VLDL and VLDL bottom and, in six randomly chosen subjects, also in IDL, LDL and HDL. In the fasting samples, squalene was mainly transported in LDL and HDL, whereas in squalene-supplemented postprandium most of squalene was carried in the triglyceride-rich lipoproteins. Postprandial squalene and retinyl palmitate curves closely resembled each other. After the squalene-enriched dietary fat load, squalene was significantly increased co

2216. Transport of 3-Iodo-L-Tyrosine
   Sodium [extracellular space] + 3-Iodo-L-Tyrosine [cytosol] <=> Sodium [cytosol] + 3-Iodo-L-Tyrosine [extracellular space]
   Note: Exogenous free iodotyrosine inhibits iodide transport through the sequential intracellular events. Our findings suggest that iodotyrosine regulates iodide transport through the following sequential intracellular events: TSH-dependent iodotyrosine transport into the thyroid cell

2217. Transport of 3, 5-Diiodo-L-Tyrosine
   Sodium [extracellular space] + 3,5-Diiodo-L-Tyrosine [cytosol] <=> Sodium [cytosol] + 3,5-Diiodo-L-Tyrosine [extracellular space]
   Note: Exogenous free iodotyrosine inhibits iodide transport through the sequential intracellular events. Our findings suggest that iodotyrosine regulates iodide transport through the following sequential intracellular events: TSH-dependent iodotyrosine transport into the thyroid cell

2218. Transport of 13-Cis-Retinoate
   13-Cis-Retinoate [cytosol] <=> 13-Cis-Retinoate [extracellular space]
   Note: No evidence found for such reaction, so diffusion assumed.

2219. Transport of 9-Cis-Retinoate
   9-Cis-Retinoate [cytosol] <=> 9-Cis-Retinoate [extracellular space]
   Note: No evidence found for such reaction, so diffusion assumed.

2220. 2, 5-Dihydroxybenzoate Diffusion, Cytosol
   2,5-Dihydroxybenzoate [cytosol] <=> 2,5-Dihydroxybenzoate [extracellular space]
   Note: hydrophobic molecule aids diffusion across membrane

2221. Formyl-N-Acetyl-5-Methoxykynurenamine Diffusion, Cytosol
   Formyl-N-Acetyl-5-Methoxykynurenamine [cytosol] <=> Formyl-N-Acetyl-5-Methoxykynurenamine [extracellular space]
   Note: Alliphatic metabolite, like melatonin, which facilitates passive diffusion across cell membranes. Melatonin derivative, therefore, mostly synthsied by the pineal gland and released through passive diffusion.

2222. Peroxynitrite Diffusion, Cytosol
   Peroxynitrite [cytosol] <=> Peroxynitrite [extracellular space]
   Evidence: PMID 19267456
   Note: Small molecule allows diffusion

2223. Transport of HomocysteineThiolactone
   Homocysteine Thiolactone [cytosol] <=> Homocysteine Thiolactone [extracellular space]
   Evidence: PMID 22406444
   Note: Freely diffuses.

2224. Transport (ATP-Dependent) into Extracellular Space
   H2O [cytosol] + ATP [cytosol] + Gamma-L-Glutamyl-L-Cysteine [cytosol] => H+ [cytosol] + ADP [cytosol] + Orthophosphate [cytosol] + Gamma-L-Glutamyl-L-Cysteine [extracellular space]
   Evidence: PMID 12897433
   Note: ATP depedent transport

2225. Melatonin Diffusion, Cytosol
   Melatonin [cytosol] => Melatonin [extracellular space]
   Evidence: PMID 15649735
   Note: Alliphatic metabolite which facilitates passive diffusion across cell membranes.Largely synthsied by the pineal gland and released through passive diffusion. Secretion of melatonin is proposed to also occurs in other tissues.

2226. 6-Hydroxymelatonin Diffusion, Cytosol
   6-Hydroxymelatonin [cytosol] => 6-Hydroxymelatonin [extracellular space]
   Note: Alliphatic metabolite, like melatonin, which facilitates passive diffusion across cell membranes. Melatonin derivative and synthsied by the pineal gland and released through passive diffusion.

2227. Assumed Passive Diffusion into Extracellular Space
   Picolinic Acid [cytosol] <=> Picolinic Acid [extracellular space]
   Note: no evidence found for specific transporter

2228. Assumed Passive Diffusion into Extracellular Space
   Uroporphyrin I [cytosol] <=> Uroporphyrin I [extracellular space]
   Note: no evidence found for specific transporter

2229. Assumed Passive Diffusion into Extracellular Space
   Porphobilinogen [cytosol] <=> Porphobilinogen [extracellular space]
   Note: no evidence found for specific transporter

2230. Assumed Passive Diffusion into Extracellular Space
   (R)-Propane-1,2-Diol [cytosol] <=> (R)-Propane-1,2-Diol [extracellular space]
   Note: no evidence found for specific transporter

2231. Assumed Passive Diffusion into Extracellular Space
   S-Adenosylmethioninamine [cytosol] <=> S-Adenosylmethioninamine [extracellular space]
   Evidence: PMID 12031851
   Note: This is a clear indication for a competitive mode of interaction suggesting that SAM is accepted as transport substrate and hence may use equilibrative nucleoside carrier systems to cross the BBB.

2232. Assumed Passive Diffusion into Extracellular Space
   L-Xylulose [cytosol] <=> L-Xylulose [extracellular space]
   Note: no evidence found for specific transporter

2233. Assumed Passive Diffusion into Extracellular Space
   D-Xylulose [cytosol] <=> D-Xylulose [extracellular space]
   Note: no evidence found for specific transporter

2234. Assumed Passive Diffusion into Extracellular Space
   D-Gluconate [cytosol] <=> D-Gluconate [extracellular space]
   Note: no evidence found for specific transporter

2235. Assumed Passive Diffusion into Extracellular Space
   Malonic Dialdehyde [cytosol] <=> Malonic Dialdehyde [extracellular space]
   Evidence: PMID 7132582
   Note: evidence of concentration dependant uptake in fibroblasts of rats

2236. Assumed Passive Diffusion into Extracellular Space
   Methanethiol [cytosol] <=> Methanethiol [extracellular space]
   Note: no evidence found for specific transporter

2237. Passive Diffusion into Extracellular Space
   Sphingosine [cytosol] <=> Sphingosine [extracellular space]
   Evidence: PMID 16009329, 25133174
   Note: evidenced in intestinal cells. The mechanism of absorption of sphingosine was studied in human intestinal epithelial cells Caco-2 and HT-29-D4. The experiments were performed below the critical micellar concentration of sphingosine which was evaluated to 6 microM by surface tension measurements. [3H]Sphingosine uptake was not inhibited by Na+-free conditions, ATP depletion, L-cycloserine or methyl-beta-cyclodextrin, consistent with a passive diffusion mechanism independent of lipid raft integrity. Molecular modeling studies suggested that sphingosine can adopt two distinct conformations: a hig

2238. Assumed Passive Diffusion into Extracellular Space
   Imidazol-4-Ylacetate [extracellular space] <=> Imidazol-4-Ylacetate [cytosol]
   Note: no evidence found for specific transporter

2239. Assumed Passive Diffusion into Extracellular Space
   Ammonioacetone [extracellular space] <=> Ammonioacetone [cytosol]
   Note: no evidence found for specific transporter

2240. Passive Diffusion into Extracellular Space
   Sphinganine [extracellular space] <=> Sphinganine [cytosol]
   Evidence: PMID 16009329, 25133174
   Note: evidenced in intestinal cells

2241. Assumed Passive Diffusion into Extracellular Space
   2-Arachidonoylglycerol [cytosol] <=> 2-Arachidonoylglycerol [extracellular space]
   Evidence: PMID 16808043, 25817877
   Note: Passive endocannabinoid membrane transporter (EMT) is likely but not identified. Efficient uptake of these lipids may involve rate-limited simple diffusion, uptake through a putative membrane transporter, or lipid raft-mediated endocytosis depending upon the cell type.

2242. Transport (ATP-Dependent) into Extracellular Space
   H2O [cytosol] + ATP [cytosol] + Pristanic Acid [cytosol] => H+ [cytosol] + ADP [cytosol] + Orthophosphate [cytosol] + Pristanic Acid [extracellular space]
   Evidence: PMID 9831619, 5555776, 23104810
   Note: Energy required for efflux of long chain fatty acids. We surmised that E. coli already possesses the ability to secrete FFA via native drug efflux pumps or other transport machinery and sought to identify the genes responsible in this study such that they could be overexpressed to allow improved production of FFA.

2243. Transport (ATP-Dependent) into Extracellular Space
   H2O [cytosol] + ATP [cytosol] + 12,13-Hydroxyoctadec-9(Z)-Enoate [cytosol] => H+ [cytosol] + ADP [cytosol] + Orthophosphate [cytosol] + 12,13-Hydroxyoctadec-9(Z)-Enoate [extracellular space]
   Evidence: PMID 9831619, 5555776, 23104810
   Note: Energy required for efflux of long chain fatty acids. We surmised that E. coli already possesses the ability to secrete FFA via native drug efflux pumps or other transport machinery and sought to identify the genes responsible in this study such that they could be overexpressed to allow improved production of FFA.

2244. Transport (ATP-Dependent) into Extracellular Space
   H2O [cytosol] + ATP [cytosol] + 9,10-Hydroxyoctadec-12(Z)-Enoate [cytosol] => H+ [cytosol] + ADP [cytosol] + Orthophosphate [cytosol] + 9,10-Hydroxyoctadec-12(Z)-Enoate [extracellular space]
   Evidence: PMID 9831619, 5555776, 23104810
   Note: Energy required for efflux of long chain fatty acids. We surmised that E. coli already possesses the ability to secrete FFA via native drug efflux pumps or other transport machinery and sought to identify the genes responsible in this study such that they could be overexpressed to allow improved production of FFA.

2245. Transport of Lanosterol
   Lanosterol [cytosol] => Lanosterol [extracellular space]
   Evidence: PMID 10998465
   Note: Lipids, retinyl palmitate, squalene and non-cholesterol sterols were measured at baseline and after 3, 4, 6, 9, 12 and 24 h postprandially in plasma, chylomicron, VLDL and VLDL bottom and, in six randomly chosen subjects, also in IDL, LDL and HDL. In the fasting samples, squalene was mainly transported in LDL and HDL, whereas in squalene-supplemented postprandium most of squalene was carried in the triglyceride-rich lipoproteins. Postprandial squalene and retinyl palmitate curves closely resembled each other. After the squalene-enriched dietary fat load, squalene was significantly increased co

2246. Transport to Extracellular Space
   D-Fructose 1,6-Bisphosphate [cytosol] <=> D-Fructose 1,6-Bisphosphate [extracellular space]
   Note: evidence of uptake by in cardiomyocytes, epithelial cell, endothelial cell

2247. Transport of Cocaine
   Cocaine [extracellular space] <=> Cocaine [cytosol]
   Note: no evidence found for specific transporter

2248. Transport of 5-Amino-2-Oxopentanoic Acid, Extracellular
   5-Amino-2-Oxopentanoic Acid [cytosol] <=> 5-Amino-2-Oxopentanoic Acid [extracellular space]
   Note: no evidence found for specific transporter

2249. Transport of D-Arginine, Extracellular
   D-Arginine [extracellular space] <=> D-Arginine [cytosol]
   Note: no evidence found for specific transporter

2250. Dopamine 4-0-Sulfate Transport (Diffusion)
   Dopamine 4-O-Sulphate [cytosol] => Dopamine 4-O-Sulphate [extracellular space]
   Evidence: PMID 23826355
   Note: Dopamine sulphate conjugates were found in the human brain microdyalisis and CSF.

2251. Dopamine 4-O-Glucuronide Transport, EC 3.6.3.44
   H2O [cytosol] + ATP [cytosol] + Dopamine-4-O-Glucuronide [cytosol] => H+ [cytosol] + ADP [cytosol] + Orthophosphate [cytosol] + Dopamine-4-O-Glucuronide [extracellular space]
   Genes: ABCC1
   Note: dopamine glucuronides were found in the CSF

2252. Dopamine 3-O-Glucuronide Transport, EC 3.6.3.44
   H2O [cytosol] + ATP [cytosol] + Dopamine-3-O-Glucuronide [cytosol] => H+ [cytosol] + ADP [cytosol] + Orthophosphate [cytosol] + Dopamine-3-O-Glucuronide [extracellular space]
   Genes: ABCC1
   Evidence: PMID 8640791
   Note: Dopamine glucuronides were found in the CSF. MRP1 can transport glucuronide conjugates

2253. Transport of 5-S-Glutathionyl-L-Dopa, EC 3.6.3.44
   H2O [cytosol] + ATP [cytosol] + 5-S-Glutathionyl-L-Dopa [cytosol] => H+ [cytosol] + ADP [cytosol] + Orthophosphate [cytosol] + 5-S-Glutathionyl-L-Dopa [extracellular space]
   Genes: RALBP1 or ABCC1
   Evidence: PMID 9164836
   Note: Compound was found in CSF, so it needs to be secreted. RLIP76 (10928) and MRP1 (4363) are known by being capable to transport glutathione conjugates.

2254. Transport of 5-S-Cysteinyldopa
   5-S-Cysteinyldopa [cytosol] <=> 5-S-Cysteinyldopa [extracellular space]

2255. Transport of 4-S-Glutathionyl-5, 6-Dihydroxyindoline
   H2O [cytosol] + ATP [cytosol] + 4-S-Glutathionyl-5,6-Dihydroxyindoline [cytosol] <=> H+ [cytosol] + ADP [cytosol] + Orthophosphate [cytosol] + 4-S-Glutathionyl-5,6-Dihydroxyindoline [extracellular space]
   Note: This is the final product for elimination

2256. Transport of 5-S-Cysteinyldopamine
   5-S-Cysteinyldopamine [cytosol] <=> 5-S-Cysteinyldopamine [extracellular space]

2257. Transport of 5-S-Glutathionyl-Dopamine, EC 3.6.3.44
   H2O [cytosol] + ATP [cytosol] + 5-S-Glutathionyl-Dopamine [cytosol] => H+ [cytosol] + ADP [cytosol] + Orthophosphate [cytosol] + 5-S-Glutathionyl-Dopamine [extracellular space]
   Genes: RALBP1 or ABCC1
   Note: Comound was found in CSF, so it needs to be secreted. Gsh conjugate is transported out the cells and hydrolyzed by ggt and dipeptidases to the corresponding cys-dopamine. RLIP76 (10928) can  catalyze transport of glutathione conjugates. RLIP76 is a multifunctional protein important for utilizing the energy currency adenosine triphosphate to transport various chemical materials outside

2258. Transport of 6, 7-Dihydroxy-1, 2, 3, 4-Tetrahydroisoquinoline
   6,7-Dihydroxy-1,2,3,4-Tetrahydroisoquinoline [cytosol] <=> 6,7-Dihydroxy-1,2,3,4-Tetrahydroisoquinoline [extracellular space]
   Evidence: PMID 8420138
   Note: It is found in urine so it should be transported.

2259. Transport of 6, 7-Dihydroxy-1, 2, 3, 4-Tetrahydroisoquinoline
   1,2-Dehydrosalsolinol [cytosol] <=> 1,2-Dehydrosalsolinol [extracellular space]
   Evidence: PMID 8420138
   Note: It is found in urine so it should be transported

2260. Ganglioside Ga1 (Asialo Gm1) Endocytosis
   Gibberellin A1 [extracellular space] => Gibberellin A1 [lysosome]

2261. Ganglioside Gm1A Endocytosis
   Gm1Alpha [extracellular space] => Gm1Alpha [lysosome]

2262. Ganglioside Gm2A Endocytosis
   Gm2Alpha [extracellular space] => Gm2Alpha [lysosome]

2263. Ganglioside Gd3 Endocytosis
   Gd3 [extracellular space] => Gd3 [Golgi apparatus]

2264. Ganglioside Gd3 Endocytosis
   Gd3 [extracellular space] => Gd3 [lysosome]

2265. Ganglioside Gm1 Endocytosis
   Ganglioside Gm1 [extracellular space] => Ganglioside Gm1 [Golgi apparatus]

2266. Ganglioside Gm1 Endocytosis
   Ganglioside Gm1 [extracellular space] => Ganglioside Gm1 [lysosome]

2267. Ganglioside Gm2 Endocytosis
   N-Acetyl-Beta-D-Galactosaminyl-(1->4)-[Alpha-N-Acetylneuraminosyl-(2->3)]-Beta-D-Galactosyl-Beta-D-Glucosyl-(1<->1)-Ceramide Anion [extracellular space] => N-Acetyl-Beta-D-Galactosaminyl-(1->4)-[Alpha-N-Acetylneuraminosyl-(2->3)]-Beta-D-Galactosyl-Beta-D-Glucosyl-(1<->1)-Ceramide Anion [Golgi apparatus]

2268. Ganglioside Gm2 Endocytosis
   N-Acetyl-Beta-D-Galactosaminyl-(1->4)-[Alpha-N-Acetylneuraminosyl-(2->3)]-Beta-D-Galactosyl-Beta-D-Glucosyl-(1<->1)-Ceramide Anion [extracellular space] => N-Acetyl-Beta-D-Galactosaminyl-(1->4)-[Alpha-N-Acetylneuraminosyl-(2->3)]-Beta-D-Galactosyl-Beta-D-Glucosyl-(1<->1)-Ceramide Anion [lysosome]

2269. Vesicle Transport of Sphingomyelin from Golgi to Extracellular
   Sphingomyelin [Golgi apparatus] => Sphingomyelin [extracellular space]

2270. Transport of 3, 4-Dihydroxyphenylethanol via Passive Diffusion
   3,4-Dihydroxyphenylethanol [extracellular space] <=> 3,4-Dihydroxyphenylethanol [cytosol]

2271. HMR_0004
   Monoacylglycerol-Chylomicron-Pool [extracellular space] => Monoacylglycerol-Chylomicron-Pool [cytosol]

2272. Lipoprotein Lipase, EC 3.1.1.34, 3.1.1.23
   VLDL (Very Low-Density Lipoprotein) => 10385 Triglyceride + VLDL-Remnant (Very Low-Density Lipoprotein)  (extracellular space)
   Genes: MGLL or ABHD12 or SDC1 or HSPG2 or ABHD6 or LPL or GPIHBP1

2273. HMR_5241
   VLDL-Remnant (Very Low-Density Lipoprotein) [extracellular space] => VLDL-Remnant (Very Low-Density Lipoprotein) [lysosome]
   Genes: LDLR

2274. Triacylglycerol Transport
   Triglyceride [extracellular space] <=> Triglyceride [cytosol]

2275. Export of Triglyceride
   Triglyceride [cytosol] => Triglyceride [extracellular space]
   Note: transported in chylomicrons into lymph

2276. Lipoprotein Lipase, EC 3.1.1.34
   H2O + Triglyceride => 1,2-Diacylglycerol-VLDL-Pool + Fatty-Acid-VLDL-Pool  (extracellular space)
   Genes: LPL

2277. Lipoprotein Lipase, EC 3.1.1.34
   H2O + 1,2-Diacylglycerol-VLDL-Pool => Fatty-Acid-VLDL-Pool + 1-Acylglycerol-VLDL-Pool  (extracellular space)
   Genes: LPL

2278. HMR_0009
   1-Acylglycerol-VLDL-Pool [extracellular space] => 1-Acylglycerol-VLDL-Pool [cytosol]

2279. HMR 0015
   Nefa-Blood-Pool-In => 0.0017 Adrenic Acid + 0.0137 Arachidonate + 0.0011 Arachidic Acid + 0.0019 Docosapentaenoic Acid + 0.0046 Cervonic Acid, C22:6 N-3 + 0.0001 (4Z,7Z,10Z,13Z,16Z)-Docosa-4,7,10,13,16-Pentaenoic Acid + 0.0025 Dihomo-Gamma-Linolenate + 0.0001 Omega-3-Arachidonic Acid + 0.0001 (9E)-Octadecenoic Acid + 0.2949 Hexadecanoate (N-C16:0) + 0.0686 Hexadecenoate (N-C16:1) + 0.0005 Cerotic Acid + 0.0056 Margaric Acid + 0.0012 Lignocerate + 0.0001 Linoelaidic Acid (All Trans C18:2) + 0.071 Linoleate + 0.0005 Alpha-Linolenate + 0.0048 Gamma-Linolenate + 0.0003 Nervonic Acid + 0.1031 Octadecanoate (N-C18:0) + 0.3746 Octadecenoate (N-C18:1) + 0.003 Pentadecanoic Acid + 0.0001 Stearidonic Acid C18:4, N-3 + 0.0001 6Z,9Z,12Z,15Z,18Z,21Z-Tetracosahexaenoic Acid + 0.0001 9Z,12Z,15Z,18Z,21Z-Tetracosapentaenoic Acid + 0.0001 6Z,9Z,12Z,15Z,18Z-Tetracosapentaenoic Acid + 0.0001 9Z,12Z,15Z,18Z-Tetracosatetraenoic Acid + 0.002 Timnodonic Acid C20:5, N-3 + 0.0283 Tetradecanoic Acid + 0.0001 Vaccenic Acid + 0.0002 13-Docosenoate + 0.0007 Docosanoic Acid + 0.0001 11-Cis-Eicosenoate + 0.0001 9E-Tetradecenoic Acid (N-C14:1) + 0.0034 Dodecanoic Acid + 0.0048 10Z-Heptadecenoic Acid + 0.0016 11Z,14Z-Eicosadienoic Acid + 0.0016 11Z,14Z,17Z-Eicosatrienoic Acid + 0.0001 13Z-Eicosenoic Acid + 0.0001 13Z-Octadecenoic Acid + 0.0001 13Z,16Z-Docosadienoic Acid + 0.0001 7Z-Octadecenoic Acid + 0.0001 7Z-Tetradecenoic Acid + 0.0001 10Z,13Z,16Z,19Z-Docosatetraenoic Acid + 0.0001 10Z,13Z,16Z-Docosatriynoic Acid + 0.0001 12Z,15Z,18Z,21Z-Tetracosatetraenoic Acid + 0.0001 13Z,16Z,19Z-Docosatrienoic Acid + 0.0001 7Z-Hexadecenoic Acid + 0.0001 8Z,11Z-Eicosadienoic Acid + 0.0001 9Z-Eicosenoic Acid + 0.0001 9Z-Heptadecenoic Acid + 0.0001 11Z-Docosenoic Acid + 0.0001 Heneicosanoic Acid + 0.0005 5Z,8Z,11Z-Eicosatrienoic Acid + 0.0001 Nonadecanoic Acid + 0.0001 5Z-Tetradecenoic Acid + 0.0002 Tricosanoic Acid + 0.0001 Tridecanoic Acid + 0.0001 17Z-Hexacosenoic Acid  (extracellular space)

2280. Transport of 11-Cis-Eicosenoate, Active
   H2O [cytosol] + ATP [cytosol] + 11-Cis-Eicosenoate [extracellular space] => H+ [cytosol] + ADP [cytosol] + Orthophosphate [cytosol] + 11-Cis-Eicosenoate [cytosol]
   Genes: SLC27A1 or SLC27A2 or SLC27A3 or SLC27A4 or SLC27A5 or SLC27A6
   Evidence: PMID 16868315, 17901542, 17495600
   Note: fatty acid transport proteins mediate the uptake of long and very long chain fatty acids. These transport proteins are widely distributed and thought to possess fatty acid activating properties. May requires other proteins also.

2281. Transport of 11-Cis-Eicosenoate
   H2O [cytosol] + ATP [cytosol] + 11-Cis-Eicosenoate [cytosol] => H+ [cytosol] + ADP [cytosol] + Orthophosphate [cytosol] + 11-Cis-Eicosenoate [extracellular space]
   Evidence: PMID 24653705, 9831619, 5555776, 23104810
   Note: ABC transport for very long chain fatty acids

2282. HMR 0292
   11-Cis-Eicosenoate [extracellular space] => 11-Cis-Eicosenoate [cytosol]
   Genes: SLC27A6 or FABP3 or SLC27A1 or CD36 or SLC27A3 or FABP2 or FABP1 or FABP7 or FABP5 or SLC27A4 or FABP6 or FABP4 or FABP12 or FABP9

2283. HMR 0240
   10Z-Heptadecenoic Acid [extracellular space] => 10Z-Heptadecenoic Acid [cytosol]
   Genes: SLC27A6 or FABP3 or SLC27A1 or CD36 or SLC27A3 or FABP2 or FABP1 or FABP7 or FABP5 or SLC27A4 or FABP6 or FABP4 or FABP12 or FABP9

2284. HMR 0243
   H2O [cytosol] + ATP [cytosol] + 10Z-Heptadecenoic Acid [cytosol] => H+ [cytosol] + ADP [cytosol] + Orthophosphate [cytosol] + 10Z-Heptadecenoic Acid [extracellular space]
   Genes: ABCA1

2285. HMR 0428
   11Z,14Z-Eicosadienoic Acid [extracellular space] => 11Z,14Z-Eicosadienoic Acid [cytosol]
   Genes: SLC27A6 or FABP3 or SLC27A1 or CD36 or SLC27A3 or FABP2 or FABP1 or FABP7 or FABP5 or SLC27A4 or FABP6 or FABP4 or FABP12 or FABP9

2286. HMR 0431
   H2O [cytosol] + ATP [cytosol] + 11Z,14Z-Eicosadienoic Acid [cytosol] => H+ [cytosol] + ADP [cytosol] + Orthophosphate [cytosol] + 11Z,14Z-Eicosadienoic Acid [extracellular space]
   Genes: ABCA1

2287. HMR 0380
   11Z,14Z,17Z-Eicosatrienoic Acid [extracellular space] => 11Z,14Z,17Z-Eicosatrienoic Acid [cytosol]
   Genes: SLC27A6 or FABP3 or SLC27A1 or CD36 or SLC27A3 or FABP2 or FABP1 or FABP7 or FABP5 or SLC27A4 or FABP6 or FABP4 or FABP12 or FABP9

2288. HMR 0383
   H2O [cytosol] + ATP [cytosol] + 11Z,14Z,17Z-Eicosatrienoic Acid [cytosol] => H+ [cytosol] + ADP [cytosol] + Orthophosphate [cytosol] + 11Z,14Z,17Z-Eicosatrienoic Acid [extracellular space]
   Genes: ABCA1

2289. HMR 0288
   13Z-Eicosenoic Acid [extracellular space] => 13Z-Eicosenoic Acid [cytosol]
   Genes: SLC27A6 or FABP3 or SLC27A1 or CD36 or SLC27A3 or FABP2 or FABP1 or FABP7 or FABP5 or SLC27A4 or FABP6 or FABP4 or FABP12 or FABP9

2290. HMR 0291
   H2O [cytosol] + ATP [cytosol] + 13Z-Eicosenoic Acid [cytosol] => H+ [cytosol] + ADP [cytosol] + Orthophosphate [cytosol] + 13Z-Eicosenoic Acid [extracellular space]
   Genes: ABCA1

2291. HMR 0254
   13Z-Octadecenoic Acid [extracellular space] => 13Z-Octadecenoic Acid [cytosol]
   Genes: SLC27A6 or FABP3 or SLC27A1 or CD36 or SLC27A3 or FABP2 or FABP1 or FABP7 or FABP5 or SLC27A4 or FABP6 or FABP4 or FABP12 or FABP9

2292. HMR 0257
   H2O [cytosol] + ATP [cytosol] + 13Z-Octadecenoic Acid [cytosol] => H+ [cytosol] + ADP [cytosol] + Orthophosphate [cytosol] + 13Z-Octadecenoic Acid [extracellular space]
   Genes: ABCA1

2293. HMR 0432
   13Z,16Z-Docosadienoic Acid [extracellular space] => 13Z,16Z-Docosadienoic Acid [cytosol]
   Genes: SLC27A6 or FABP3 or SLC27A1 or CD36 or SLC27A3 or FABP2 or FABP1 or FABP7 or FABP5 or SLC27A4 or FABP6 or FABP4 or FABP12 or FABP9

2294. HMR 0435
   H2O [cytosol] + ATP [cytosol] + 13Z,16Z-Docosadienoic Acid [cytosol] => H+ [cytosol] + ADP [cytosol] + Orthophosphate [cytosol] + 13Z,16Z-Docosadienoic Acid [extracellular space]
   Genes: ABCA1

2295. HMR 0270
   7Z-Octadecenoic Acid [extracellular space] => 7Z-Octadecenoic Acid [cytosol]
   Genes: SLC27A6 or FABP3 or SLC27A1 or CD36 or SLC27A3 or FABP2 or FABP1 or FABP7 or FABP5 or SLC27A4 or FABP6 or FABP4 or FABP12 or FABP9

2296. HMR 0273
   H2O [cytosol] + ATP [cytosol] + 7Z-Octadecenoic Acid [cytosol] => H+ [cytosol] + ADP [cytosol] + Orthophosphate [cytosol] + 7Z-Octadecenoic Acid [extracellular space]
   Genes: ABCA1

2297. HMR 0203
   7Z-Tetradecenoic Acid [extracellular space] => 7Z-Tetradecenoic Acid [cytosol]
   Genes: SLC27A6 or FABP3 or SLC27A1 or CD36 or SLC27A3 or FABP2 or FABP1 or FABP7 or FABP5 or SLC27A4 or FABP6 or FABP4 or FABP12 or FABP9

2298. HMR 0207
   H2O [cytosol] + ATP [cytosol] + 7Z-Tetradecenoic Acid [cytosol] => H+ [cytosol] + ADP [cytosol] + Orthophosphate [cytosol] + 7Z-Tetradecenoic Acid [extracellular space]
   Genes: ABCA1

2299. HMR 0388
   10Z,13Z,16Z,19Z-Docosatetraenoic Acid [extracellular space] => 10Z,13Z,16Z,19Z-Docosatetraenoic Acid [cytosol]
   Genes: SLC27A6 or FABP3 or SLC27A1 or CD36 or SLC27A3 or FABP2 or FABP1 or FABP7 or FABP5 or SLC27A4 or FABP6 or FABP4 or FABP12 or FABP9

2300. HMR 0391
   H2O [cytosol] + ATP [cytosol] + 10Z,13Z,16Z,19Z-Docosatetraenoic Acid [cytosol] => H+ [cytosol] + ADP [cytosol] + Orthophosphate [cytosol] + 10Z,13Z,16Z,19Z-Docosatetraenoic Acid [extracellular space]
   Genes: ABCA1

2301. HMR 0436
   10Z,13Z,16Z-Docosatriynoic Acid [extracellular space] => 10Z,13Z,16Z-Docosatriynoic Acid [cytosol]
   Genes: SLC27A6 or FABP3 or SLC27A1 or CD36 or SLC27A3 or FABP2 or FABP1 or FABP7 or FABP5 or SLC27A4 or FABP6 or FABP4 or FABP12 or FABP9

2302. HMR 0439
   H2O [cytosol] + ATP [cytosol] + 10Z,13Z,16Z-Docosatriynoic Acid [cytosol] => H+ [cytosol] + ADP [cytosol] + Orthophosphate [cytosol] + 10Z,13Z,16Z-Docosatriynoic Acid [extracellular space]
   Genes: ABCA1

2303. HMR 0392
   12Z,15Z,18Z,21Z-Tetracosatetraenoic Acid [extracellular space] => 12Z,15Z,18Z,21Z-Tetracosatetraenoic Acid [cytosol]
   Genes: SLC27A6 or FABP3 or SLC27A1 or CD36 or SLC27A3 or FABP2 or FABP1 or FABP7 or FABP5 or SLC27A4 or FABP6 or FABP4 or FABP12 or FABP9

2304. HMR 0395
   H2O [cytosol] + ATP [cytosol] + 12Z,15Z,18Z,21Z-Tetracosatetraenoic Acid [cytosol] => H+ [cytosol] + ADP [cytosol] + Orthophosphate [cytosol] + 12Z,15Z,18Z,21Z-Tetracosatetraenoic Acid [extracellular space]
   Genes: ABCA1

2305. HMR 0384
   13Z,16Z,19Z-Docosatrienoic Acid [extracellular space] => 13Z,16Z,19Z-Docosatrienoic Acid [cytosol]
   Genes: SLC27A6 or FABP3 or SLC27A1 or CD36 or SLC27A3 or FABP2 or FABP1 or FABP7 or FABP5 or SLC27A4 or FABP6 or FABP4 or FABP12 or FABP9

2306. HMR 0387
   H2O [cytosol] + ATP [cytosol] + 13Z,16Z,19Z-Docosatrienoic Acid [cytosol] => H+ [cytosol] + ADP [cytosol] + Orthophosphate [cytosol] + 13Z,16Z,19Z-Docosatrienoic Acid [extracellular space]
   Genes: ABCA1

2307. HMR 0232
   7Z-Hexadecenoic Acid [extracellular space] => 7Z-Hexadecenoic Acid [cytosol]
   Genes: SLC27A6 or FABP3 or SLC27A1 or CD36 or SLC27A3 or FABP2 or FABP1 or FABP7 or FABP5 or SLC27A4 or FABP6 or FABP4 or FABP12 or FABP9

2308. HMR 0235
   H2O [cytosol] + ATP [cytosol] + 7Z-Hexadecenoic Acid [cytosol] => H+ [cytosol] + ADP [cytosol] + Orthophosphate [cytosol] + 7Z-Hexadecenoic Acid [extracellular space]
   Genes: ABCA1

2309. HMR 0300
   8Z,11Z-Eicosadienoic Acid [extracellular space] => 8Z,11Z-Eicosadienoic Acid [cytosol]
   Genes: SLC27A6 or FABP3 or SLC27A1 or CD36 or SLC27A3 or FABP2 or FABP1 or FABP7 or FABP5 or SLC27A4 or FABP6 or FABP4 or FABP12 or FABP9

2310. HMR 0303
   H2O [cytosol] + ATP [cytosol] + 8Z,11Z-Eicosadienoic Acid [cytosol] => H+ [cytosol] + ADP [cytosol] + Orthophosphate [cytosol] + 8Z,11Z-Eicosadienoic Acid [extracellular space]
   Genes: ABCA1

2311. HMR 0296
   9Z-Eicosenoic Acid [extracellular space] => 9Z-Eicosenoic Acid [cytosol]
   Genes: SLC27A6 or FABP3 or SLC27A1 or CD36 or SLC27A3 or FABP2 or FABP1 or FABP7 or FABP5 or SLC27A4 or FABP6 or FABP4 or FABP12 or FABP9

2312. HMR 0299
   H2O [cytosol] + ATP [cytosol] + 9Z-Eicosenoic Acid [cytosol] => H+ [cytosol] + ADP [cytosol] + Orthophosphate [cytosol] + 9Z-Eicosenoic Acid [extracellular space]
   Genes: ABCA1

2313. HMR 0244
   9Z-Heptadecenoic Acid [extracellular space] => 9Z-Heptadecenoic Acid [cytosol]
   Genes: SLC27A6 or FABP3 or SLC27A1 or CD36 or SLC27A3 or FABP2 or FABP1 or FABP7 or FABP5 or SLC27A4 or FABP6 or FABP4 or FABP12 or FABP9

2314. HMR 0247
   H2O [cytosol] + ATP [cytosol] + 9Z-Heptadecenoic Acid [cytosol] => H+ [cytosol] + ADP [cytosol] + Orthophosphate [cytosol] + 9Z-Heptadecenoic Acid [extracellular space]
   Genes: ABCA1

2315. HMR 0322
   11Z-Docosenoic Acid [extracellular space] => 11Z-Docosenoic Acid [cytosol]
   Genes: SLC27A6 or FABP3 or SLC27A1 or CD36 or SLC27A3 or FABP2 or FABP1 or FABP7 or FABP5 or SLC27A4 or FABP6 or FABP4 or FABP12 or FABP9

2316. HMR 0325
   H2O [cytosol] + ATP [cytosol] + 11Z-Docosenoic Acid [cytosol] => H+ [cytosol] + ADP [cytosol] + Orthophosphate [cytosol] + 11Z-Docosenoic Acid [extracellular space]
   Genes: ABCA1

2317. HMR 0308
   Heneicosanoic Acid [extracellular space] => Heneicosanoic Acid [cytosol]
   Genes: SLC27A6 or FABP3 or SLC27A1 or CD36 or SLC27A3 or FABP2 or FABP1 or FABP7 or FABP5 or SLC27A4 or FABP6 or FABP4 or FABP12 or FABP9

2318. HMR 0311
   H2O [cytosol] + ATP [cytosol] + Heneicosanoic Acid [cytosol] => H+ [cytosol] + ADP [cytosol] + Orthophosphate [cytosol] + Heneicosanoic Acid [extracellular space]
   Genes: ABCA1

2319. HMR 0304
   5Z,8Z,11Z-Eicosatrienoic Acid [extracellular space] => 5Z,8Z,11Z-Eicosatrienoic Acid [cytosol]
   Genes: SLC27A6 or FABP3 or SLC27A1 or CD36 or SLC27A3 or FABP2 or FABP1 or FABP7 or FABP5 or SLC27A4 or FABP6 or FABP4 or FABP12 or FABP9

2320. HMR 0307
   H2O [cytosol] + ATP [cytosol] + 5Z,8Z,11Z-Eicosatrienoic Acid [cytosol] => H+ [cytosol] + ADP [cytosol] + Orthophosphate [cytosol] + 5Z,8Z,11Z-Eicosatrienoic Acid [extracellular space]
   Genes: ABCA1

2321. HMR 0278
   Nonadecanoic Acid [extracellular space] => Nonadecanoic Acid [cytosol]
   Genes: SLC27A6 or FABP3 or SLC27A1 or CD36 or SLC27A3 or FABP2 or FABP1 or FABP7 or FABP5 or SLC27A4 or FABP6 or FABP4 or FABP12 or FABP9

2322. HMR 0281
   H2O [cytosol] + ATP [cytosol] + Nonadecanoic Acid [cytosol] => H+ [cytosol] + ADP [cytosol] + Orthophosphate [cytosol] + Nonadecanoic Acid [extracellular space]
   Genes: ABCA1

2323. HMR 0208
   5Z-Tetradecenoic Acid [extracellular space] => 5Z-Tetradecenoic Acid [cytosol]
   Genes: SLC27A6 or FABP3 or SLC27A1 or CD36 or SLC27A3 or FABP2 or FABP1 or FABP7 or FABP5 or SLC27A4 or FABP6 or FABP4 or FABP12 or FABP9

2324. HMR 0211
   H2O [cytosol] + ATP [cytosol] + 5Z-Tetradecenoic Acid [cytosol] => H+ [cytosol] + ADP [cytosol] + Orthophosphate [cytosol] + 5Z-Tetradecenoic Acid [extracellular space]
   Genes: ABCA1

2325. HMR 0326
   Tricosanoic Acid [extracellular space] => Tricosanoic Acid [cytosol]
   Genes: SLC27A6 or FABP3 or SLC27A1 or CD36 or SLC27A3 or FABP2 or FABP1 or FABP7 or FABP5 or SLC27A4 or FABP6 or FABP4 or FABP12 or FABP9

2326. HMR 0329
   H2O [cytosol] + ATP [cytosol] + Tricosanoic Acid [cytosol] => H+ [cytosol] + ADP [cytosol] + Orthophosphate [cytosol] + Tricosanoic Acid [extracellular space]
   Genes: ABCA1

2327. HMR 0191
   Tridecanoic Acid [extracellular space] => Tridecanoic Acid [cytosol]
   Genes: SLC27A6 or FABP3 or SLC27A1 or CD36 or SLC27A3 or FABP2 or FABP1 or FABP7 or FABP5 or SLC27A4 or FABP6 or FABP4 or FABP12 or FABP9

2328. HMR 0194
   H2O [cytosol] + ATP [cytosol] + Tridecanoic Acid [cytosol] => H+ [cytosol] + ADP [cytosol] + Orthophosphate [cytosol] + Tridecanoic Acid [extracellular space]
   Genes: ABCA1

2329. HMR 0344
   17Z-Hexacosenoic Acid [extracellular space] => 17Z-Hexacosenoic Acid [cytosol]
   Genes: SLC27A6 or FABP3 or SLC27A1 or CD36 or SLC27A3 or FABP2 or FABP1 or FABP7 or FABP5 or SLC27A4 or FABP6 or FABP4 or FABP12 or FABP9

2330. HMR 0347
   H2O [cytosol] + ATP [cytosol] + 17Z-Hexacosenoic Acid [cytosol] => H+ [cytosol] + ADP [cytosol] + Orthophosphate [cytosol] + 17Z-Hexacosenoic Acid [extracellular space]
   Genes: ABCA1

2331. Fatty Acid Transport via Diffusion
   Adrenic Acid [extracellular space] <=> Adrenic Acid [cytosol]
   Evidence: PMID 11788354, 12864740

2332. Fatty Acid Electroneutral Transport
   Sodium [cytosol] + Adrenic Acid [cytosol] <=> Sodium [extracellular space] + Adrenic Acid [extracellular space]
   Genes: SLC27A5 or SLC27A2
   Evidence: PMID 10479480, 12856180, 15522816
   Note: electroneutral transport NJ

2333. HMR 0415
   H2O [cytosol] + ATP [cytosol] + Adrenic Acid [cytosol] => H+ [cytosol] + ADP [cytosol] + Orthophosphate [cytosol] + Adrenic Acid [extracellular space]
   Genes: ABCA1

2334. Fatty Acid Transport via Diffusion
   Arachidic Acid [extracellular space] <=> Arachidic Acid [cytosol]
   Evidence: PMID 11788354, 12864740

2335. Fatty Acid Electroneutral Transport
   Sodium [cytosol] + Arachidic Acid [cytosol] <=> Sodium [extracellular space] + Arachidic Acid [extracellular space]
   Genes: SLC27A5
   Evidence: PMID 10479480, 12856180, 15522816
   Note: electroneutral transport NJ

2336. Uptake of Arachidate
   ATP [cytosol] + CoA [cytosol] + Arachidic Acid [extracellular space] => AMP [cytosol] + Diphosphate [cytosol] + Arachidoyl Coenzyme A [cytosol]
   Evidence: PMID 10518211, 20086080, 12856180

2337. HMR 0287
   H2O [cytosol] + ATP [cytosol] + Arachidic Acid [cytosol] => H+ [cytosol] + ADP [cytosol] + Orthophosphate [cytosol] + Arachidic Acid [extracellular space]
   Genes: ABCA1

2338. Fatty Acid Transport via Diffusion
   Docosapentaenoic Acid [extracellular space] <=> Docosapentaenoic Acid [cytosol]
   Evidence: PMID 11788354, 12864740

2339. HMR 0367
   H2O [cytosol] + ATP [cytosol] + Docosapentaenoic Acid [cytosol] => H+ [cytosol] + ADP [cytosol] + Orthophosphate [cytosol] + Docosapentaenoic Acid [extracellular space]
   Genes: ABCA1

2340. Fatty Acid Transport via Diffusion
   Cervonic Acid, C22:6 N-3 [extracellular space] <=> Cervonic Acid, C22:6 N-3 [cytosol]
   Evidence: PMID 11788354, 12864740

2341. Fatty Acid Electroneutral Transport
   Sodium [cytosol] + Cervonic Acid, C22:6 N-3 [cytosol] <=> Sodium [extracellular space] + Cervonic Acid, C22:6 N-3 [extracellular space]
   Genes: SLC27A5 or SLC27A2
   Evidence: PMID 10479480, 12856180, 15522816
   Note: electroneutral transport NJ

2342. Ce0328Te
   Cervonic Acid, C22:6 N-3 [cytosol] <=> Cervonic Acid, C22:6 N-3 [extracellular space]
   Evidence: PMID 22041191
   Note: taken from adipocyte model

2343. Transport of Docosahexaenoate
   H2O [cytosol] + ATP [cytosol] + Cervonic Acid, C22:6 N-3 [cytosol] => H+ [cytosol] + ADP [cytosol] + Orthophosphate [cytosol] + Cervonic Acid, C22:6 N-3 [extracellular space]
   Evidence: PMID 24653705, 9831619, 5555776, 23104810
   Note: ABC transport for very long chain fatty acids

2344. Fatty Acid Transport via Diffusion
   (4Z,7Z,10Z,13Z,16Z)-Docosa-4,7,10,13,16-Pentaenoic Acid [extracellular space] <=> (4Z,7Z,10Z,13Z,16Z)-Docosa-4,7,10,13,16-Pentaenoic Acid [cytosol]
   Evidence: PMID 11788354, 12864740

2345. HMR 0427
   H2O [cytosol] + ATP [cytosol] + (4Z,7Z,10Z,13Z,16Z)-Docosa-4,7,10,13,16-Pentaenoic Acid [cytosol] => H+ [cytosol] + ADP [cytosol] + Orthophosphate [cytosol] + (4Z,7Z,10Z,13Z,16Z)-Docosa-4,7,10,13,16-Pentaenoic Acid [extracellular space]
   Genes: ABCA1

2346. Fatty Acid Transport via Diffusion
   Dihomo-Gamma-Linolenate [extracellular space] <=> Dihomo-Gamma-Linolenate [cytosol]
   Genes: SLC27A5
   Evidence: PMID 11788354, 12864740

2347. ATP-Binding Cassette (ABC) Tcdb:3.A.1.211.1, EC 1.3.1.27
   H2O [cytosol] + ATP [cytosol] + Dihomo-Gamma-Linolenate [cytosol] => H+ [cytosol] + ADP [cytosol] + Orthophosphate [cytosol] + Dihomo-Gamma-Linolenate [extracellular space]
   Genes: ABCA1
   Evidence: PMID 16858612

2348. Transport of Omega-3-Arachidonic Acid (Diffusion)
   Omega-3-Arachidonic Acid [extracellular space] <=> Omega-3-Arachidonic Acid [cytosol]
   Evidence: PMID 11788354, 12864740

2349. HMR 0359
   H2O [cytosol] + ATP [cytosol] + Omega-3-Arachidonic Acid [cytosol] => H+ [cytosol] + ADP [cytosol] + Orthophosphate [cytosol] + Omega-3-Arachidonic Acid [extracellular space]
   Genes: ABCA1

2350. Fatty Acid Transport via Diffusion
   (9E)-Octadecenoic Acid [extracellular space] <=> (9E)-Octadecenoic Acid [cytosol]
   Genes: SLC27A2
   Evidence: PMID 11788354, 12864740

2351. ATP-Binding Cassette (ABC) Tcdb:3.A.1.211.1, EC 1.3.3.6
   H2O [cytosol] + ATP [cytosol] + (9E)-Octadecenoic Acid [cytosol] => H+ [cytosol] + ADP [cytosol] + Orthophosphate [cytosol] + (9E)-Octadecenoic Acid [extracellular space]
   Genes: ABCA1
   Evidence: PMID 16858612

2352. Fatty Acid Electroneutral Transport
   Sodium [cytosol] + Hexadecanoate (N-C16:0) [cytosol] <=> Sodium [extracellular space] + Hexadecanoate (N-C16:0) [extracellular space]
   Genes: SLC27A1 or SLC27A4 or SLC27A1 or SLC27A3
   Evidence: PMID 12856180, 15522816, 9878842
   Note: electroneutral transport NJ

2353. Fatty Acid Transport via Diffusion
   Hexadecanoate (N-C16:0) [extracellular space] <=> Hexadecanoate (N-C16:0) [cytosol]
   Genes: SLC27A5
   Evidence: PMID 11788354, 12864740

2354. ATP-Binding Cassette (ABC) Tcdb:3.A.1.211.1, EC 1.3.3.6
   H2O [cytosol] + ATP [cytosol] + Hexadecanoate (N-C16:0) [cytosol] => H+ [cytosol] + ADP [cytosol] + Orthophosphate [cytosol] + Hexadecanoate (N-C16:0) [extracellular space]
   Genes: ABCA1
   Evidence: PMID 16858612

2355. Transport of Hexadecanoate, EC 6.2.1.3
   ATP [cytosol] + CoA [cytosol] + Hexadecanoate (N-C16:0) [extracellular space] => AMP [cytosol] + Diphosphate [cytosol] + Palmitoyl Coenzyme A (N-C16:0 Coenzyme A) [cytosol]
   Genes: SLC27A4
   Evidence: PMID 10518211, 20086080, 12856180
   Note: major intestinal fatty acid transport protein, may also act in co-ordination with acyl co-A synthetase. The transport is ATP driven, further the transporter itself has fatty acid activating enzymic properties (PMID: 12856180).

2356. Fatty Acid Transport via Diffusion
   Cerotic Acid [extracellular space] <=> Cerotic Acid [cytosol]
   Evidence: PMID 11788354, 12864740

2357. HMR 0343
   H2O [cytosol] + ATP [cytosol] + Cerotic Acid [cytosol] => H+ [cytosol] + ADP [cytosol] + Orthophosphate [cytosol] + Cerotic Acid [extracellular space]
   Genes: ABCA1